MNXR160858: Phospholipase A2 (22:6(4Z,7Z,10Z,13Z,16Z,19Z)/18:4(6Z,9Z,12Z,15Z)) (phosphatidylcholine)

Reaction: 1-22:6(4Z,7Z,10Z,13Z,16Z,19Z)-2-lysophosphatidylcholine (MNXM1091655) + (6Z,9Z,12Z,15Z)-octadecatetraenoate (MNXM5608) = Phosphatidylcholine(22:6(4Z,7Z,10Z,13Z,16Z,19Z)/18:4(6Z,9Z,12Z,15Z)) (MNXM1093817) + H2O (WATER)
Not balanced or not checked.
Compounds:
- 1-22:6(4Z,7Z,10Z,13Z,16Z,19Z)-2-lysophosphatidylcholine (MNXM1091655; biggM:1agpc226)
- (6Z,9Z,12Z,15Z)-octadecatetraenoate (MNXM5608; chebi:77222), C18H27O2, charge -1, SMILES CC/C=C\C/C=C\C/C=C\C/C=C\CCCCC(=O)[O-]
- Phosphatidylcholine(22:6(4Z,7Z,10Z,13Z,16Z,19Z)/18:4(6Z,9Z,12Z,15Z)) (MNXM1093817; biggM:pc226n3184n3)
- H2O (WATER; mnx:WATER), H2O, charge 0, SMILES [H]O[H]

The same reaction in each source database:
- BiGG PLA2PC_DHA_STA_c (Phospholipase A2 (22:6(4Z,7Z,10Z,13Z,16Z,19Z)/18:4(6Z,9Z,12Z,15Z)) (phosphatidylcholine)): H+ + Stearidonic acid C18:4, n-3 + 1-22:6(4Z,7Z,10Z,13Z,16Z,19Z)-2-lysophosphatidylcholine = H2O H2O + Phosphatidylcholine(22:6(4Z,7Z,10Z,13Z,16Z,19Z)/18:4(6Z,9Z,12Z,15Z))
